Role of extracellular granzyme B in wet age-related macular degeneration and fuchs endothelial corneal dystrophy
Potential role of extracellular granzyme B in wet age-related macular degeneration and fuchs endothelial corneal dystrophy. Eden Dubchak, et al. Front Pharmacol. 2022;13:980742. PMC9531149, F3

Intracellular vs. Extracellular Functions of GrB. (A). GrB’s intracellular role is in the induction of apoptosis through the granule-induced apoptotic pathway. GrB is a critical component of the lytic granules released by cytotoxic T lymphocytes (CTL) and Natural Killer (NK) cells. These cell types form an immunological synapse with target cells and release lytic granules containing both GrB and perforin into the synapse. Perforin multimerizes into the target cell’s plasma membrane, creating a 5–20 nm diameter pore and facilitates endocytosis of GrB into target cells, wherein it then escapes from the endosome into the cytoplasm through a perforin-dependent manner and acts intracellularly to induce apoptosis through multiple caspase-dependent and caspase-independent mechanisms. (B). GrB’s extracellular role is in the promoting cytokine release, extracellular matrix (ECM) protein cleavage, tight junctional (TJ) protein degradation, and proinflammation in AMD and FECD. B1) Outer retina of a healthy eye with intact Bruch’s membrane and RPE barrier functions in the absence of extracellular GrB activity. B2) Age-related buildup of extracellular GrB degrades ECM and Ti proteins. Known substrates of GrB include FN, LAM, COL, JAMS and occludin. The early pathological sequence of AMD development (before vision loss) include: i) ECM remodeling and pro-inflammation; ii) Accumulation of lipoproteinaceous material (including soft drusen deposits) between Bruch’s membrane and RPE; iii) RPE gene dysregulation, atrophy and cell death associated with the dry form of AMD; iv) While it is not known why or how dry AMD transitions to wet AMD, it is known that in most cases, the dry form precedes the wet form of AMD. B3) Descemet’s membrane and corneal endothelium of a healthy eye with intact corneal endothelial barrier function. No extracellular GrB is present. B4) Descemet’s membrane and corneal endothelium of an eye with FECD. The putative sequence of events that lead to FECD include: i) the corneal endothelium becomes increasingly permeable to water, TGF-β signaling is upregulated, causing increased ECM protein production, and corneal endothelial cells (CECs) accumulate both ER stress and oxidative stress; ii) Descemet’s membrane (DM) becomes abnormally thick and cytotoxic protein deposits called guttoe form, iii) CECs undergo polymegathism, pleomorphism and ultimately apoptosis.

Candidate Homo sapiens genes, from OCR of the figure and alias matching: GZMB, RPE, CDH5
